The Guided Entry of Tail Anchored Protein (GET) Family (TC 3.A.19)

Transporter Classification Database family. Class 3: Primary Active Transporters; subclass 3.A: P-P-bond-hydrolysis-driven transporters. Superfamily: Guided Entry of Tail-anchored Protein (GET) Superfamily.

The Guided Entry of Tail Anchored Protein (GET) Family, formerly the TMS Recognition/Insertion Complex (TRC) Family

An important class of proteins in eukaryotic cells includes tail-anchored (TA) membrane proteins, which include cytochrome b5 (the founding member of the TA family), the SNARE proteins involved in vesicle trafficking, proteins involved in apoptosis (Bcl-2 family), and several subunits of the mitochondrial and endoplasmic reticulum (ER) protein translocation channels. Membrane insertion of the exocytic SNARE protein, synaptobrevin, requires ATP hydrolysis and one or more protease-sensitive ER membrane proteins (Kutay et al., 1995). The yeast genome encodes 55 tail-anchored membrane proteins (Beilharz et al., 2003) that are ultimately localized to the nuclear envelope, the outer mitochondrial membrane, the peroxisome, and all membranes within the exocytic and endocytic pathways (Mandon and Gilmore, 2007). In plants such as Arabidopsis thaliana, the GE pathway is involed in root hair growth and SNARE abundance (Xing et al. 2017). ER membrane receptors of the GET pathway seem to be conserved throughout eukaryotes (Asseck et al. 2021). TA protein insertion with a special focus on plants has been reviewed (Mehlhorn et al. 2021). Distinct features of Get3d include an incomplete active site, a 'closed' conformation in the apo-state, and a hydrophobic chamber. It has ATPase activity and is capable of binding TA proteins, supporting a potential role in TA protein targeting. Get3d is first found with the development of photosynthesis and conserved across 1.2 billion years into the chloroplasts of higher plants across the evolution of photosynthesis, suggesting a role in the homeostasis of the photosynthetic machinery (Barlow et al. 2023).

Tail-anchored (TA) proteins serve numerous essential roles in cells. TRC40/Asna-1 interacts posttranslationally with TA proteins in a TMS-dependent manner for delivery to a proteinaceous receptor. Subsequent release from TRC40/Asna-1 and insertion into the membrane depends on ATP hydrolysis. Consequently, an ATPase-deficient mutant of TRC40/Asna-1 dominantly inhibited TA protein insertion selectively without influencing other translocation pathways (Stefanovic and Hegde, 2007). The GET pathway selects TA proteins destined for the endoplasmic reticulum (ER), utilizing distinct molecular steps, including differential binding by the co-chaperone Sgt2 and kinetic proofreading after ATP hydrolysis by the targeting factor Get3 (Rao et al. 2016). The molecular basis of tail-anchored integral membrane protein recognition by the cochaperone Sgt2 has been studied (Lin et al. 2021), showing that Sgt2 binds to the hydrophobic transmembrane domain of the TA protein.

TA proteins are post-translationally targeted to and inserted into the ER membrane through their single C-terminal transmembrane domain. Membrane insertion of TA proteins in mammalian cells is mediated by the ATPase TRC40/Asna1 (Get3 in yeast) and a receptor in the ER membrane. Vilardi et al. (2011) identified the tryptophan-rich basic protein (WRB), also known as congenital heart disease protein 5 (CHD5), as the ER membrane receptor for TRC40/Asna1. WRB shows sequence similarity to Get1, a subunit of the membrane receptor complex for yeast Get3. It is an ER-resident membrane protein that interacts with TRC40/Asna1 and recruits it to the ER membrane. A coiled-coil domain of WRB is the binding site for TRC40/Asna1. A soluble form of the coiled-coil domain interferes with TRC40/Asna1-mediated membrane insertion of TA proteins (Vilardi et al., 2011), revealing that the.

Entry of newly synthesized TA proteins into the GET pathway in Saccharomyces cerevisiae begins with efficient TMS capture by Sgt2 (a small glutamine-rich tetratricopeptide repeat-containing protein) (Denic 2012). This chaperone shields the TMS after it is released from the ribosome to prevent TA protein aggregation in the cytosol or mistargeting to mitochondria. Sgt2 is in a complex with Get4 and Get5, two pathway components that facilitate TA protein transfer from Sgt2 to Get3, a dimeric/tetrameric ATPase that is the ER membrane targeting factor of the GET pathway. This is achieved, first, when ATP stimulates binding of Get3 to Get4, and this increases the local concentration of Get3 near the TA protein because of the Get4-Get5-Sgt2 bridge. Second, Get4 increases the intrinsic rate of Get3-TA protein complex formation, most likely by making Get3 receptive for TMS binding. ATP binding converts Get3 from an open to a semi-closed state; ATP hydrolysis fully closes the Get3 conformation, creating a composite, hydrophobic groove that cradles the TMS. Tail anchors are sandwiched inside the dimeric Get3, which has a head-to-head arrangement of hydrophobic grooves (Denic 2012).

The structure of the Sgt2/Get5 complex is known (Simon et al. 2013) as is that of Get3 bound to different TA proteins. These structures revealed the α-helical TMS occupying the hydrophobic groove that spans the Get3 homodimer (Mateja et al. 2015). The heterotetrameric Get4/Get5 complex (Get4/5), tethers the co-chaperone Sgt2 to the targeting factor, the Get3 ATPase. Crystal structures of the Get3·Get4/5 complex have also been solved (Gristick et al. 2015). The core of the GET insertase is conserved within structures of the ER membrane protein complex (EMC), which acts in parallel to insert a different subset of TA proteins. Structures of the dislocases Spf1 and Msp1 show how they remove mislocalised TA proteins from the ER and outer mitochondrial membranes, respectively (Sinning and McDowell 2022).

The metazoan protein BCL2-associated athanogene cochaperone 6 (Bag6) forms a hetero-trimeric complex with ubiquitin-like 4A and transmembrane domain recognition complex 35 (TRC35). This Bag6 complex is involved in tail-anchored protein targeting and various protein quality-control pathways in the cytosol Mock et al. 2017 presented a crystal structure of Bag6 and its cytoplasmic retention factor TRC35, revealing that TRC35 is conserved throughout the opisthokont lineage except at the C-terminal Bag6-binding groove, which evolved to accommodate Bag6, a unique metazoan factor. While TRC35 and its fungal homolog, guided entry of tail-anchored protein 4 (Get4), utilize a conserved hydrophobic patch to bind their respective partners, Bag6 wraps around TRC35 on the opposite face relative to the Get4-5 interface. Mock et al. 2017 also demonstrated that TRC35 binding is critical for occluding the Bag6 nuclear localization sequence from karyopherin alpha to retain Bag6 in the cytosol.

A large number of TA proteins engage with TRC40 when other targeting machineries are fully operational. Coy-Vergara et al. 2019 used a dominant-negative ATPase-impaired mutant of TRC40 in which aspartate 74 was replaced by a glutamate residue to trap TA proteins in the cytoplasm. Manipulation of the hydrophobic TA-binding groove in TRC40 (also known as ASNA1) reduced interaction with most, but not all, substrates suggesting that co-purification may also reflect interactions unrelated to precursor protein targeting. They confirmed known TRC40 substrates and identified many additional TA proteins interacting with TRC40. By using the trap approach in combination with quantitative mass spectrometry, they showed that Golgi-resident TA proteins such as the golgins golgin-84, CASP and giantin as well as the vesicle-associated membrane-protein-associated proteins VAPA and VAPB interact with TRC40 (Coy-Vergara et al. 2019).

The ER delivery of endogenous mitochondrial transmembrane proteins, especially those belonging to the SLC25A mitochondrial carrier family, is dependent on the guided entry of tail-anchored proteins (GET) complex. Without a functional GET pathway, non-imported mitochondrial proteins destined for the ER are alternatively sequestered into Hsp42-dependent protein foci. Loss of the GET pathway is detrimental to yeast cells experiencing mitochondrial import failure and prevents re-import of mitochondrial proteins from the ER via the ER-SURF pathway (Xiao et al. 2021). Close coordination between chaperones is essential for protein biosynthesis, including the delivery of tail-anchored (TA) proteins containing a single C-terminal transmembrane domain to the endoplasmic reticulum (ER) by the conserved GET pathway. For successful targeting, nascent TA proteins must be promptly chaperoned and loaded onto the cytosolic ATPase Get3 through a transfer reaction involving the chaperone SGTA and bridging factors Get4, Ubl4a and Bag6. Keszei et al. 2021 reported cryo-EM structures of metazoan pretargeting GET complexes at 3.3-3.6 Å resolution. The structures revealed that Get3 helix 8 and the Get4 C terminus form a composite lid over the Get3 substrate-binding chamber that is opened by SGTA. Another interaction with Get4 prevents formation of Get3 helix 4, which links the substrate chamber and ATPase domain. Both interactions facilitate TA protein transfer from SGTA to Get3. These findings show how the pretargeting complex primes Get3 for coordinated client loading and ER targeting (Keszei et al. 2021).

Axonal proteins contain specific axon-targeting motifs that permit access to the axonal compartment as well as downstream targeting to the axonal membrane (Steele-Nicholson and Andrews 2022). These motifs target proteins to the axonal compartment by a variety of mechanisms including: promoting segregation into axon-targeted secretory vesicles, increasing interaction with axonal kinesins and enhancing somatodendritic endocytosis. Axon-targeting motifs within the context of established neuron trafficking mechanisms are discussed, and examples of how these motifs have been applied to target proteins to the axonal compartment of neurons are presented (Steele-Nicholson and Andrews 2022).

TA proteins contain a single C-terminal transmembrane domain that must be post-translationally recognized, guided to, and ultimately inserted into the correct cellular compartment. The majority of TA proteins begin their biogenesis in the ER and utilize two parallel strategies for targeting and insertion: the guided-entry of tail-anchored proteins (GET) and ER-membrane protein complex (EMC) pathways. Guna et al. 2022 described how these two sets of machinery target, transfer, and insert TAs into the lipid bilayer in close collaboration with quality control machinery. They highlighted the unifying features of the insertion process as revealed by structures of the GET and EMC membrane protein complexes. The core of the GET insertase is conserved within structures of the ER membrane protein complex (EMC), which acts in parallel to insert a different subset of TA proteins. Structures of the dislo- cases, Spf1 and Msp1, show how they remove mislocalised TA proteins from the ER and outer mitochondrial membranes, respectively (Sinning and McDowell 2022).

The reaction mediated by the TRC40/GET pathway is:

Tail-anchored (TA) protein (cytosol) + ATP → TA protein (endomembrane; integrated) + ADP + Pi